Gene regulatory networks in kidney development
A New Role for the Renin-Angiotensin System in the Development of the Ureteric Bud and Renal Collecting System. Ihor V. Yosypiv. Keio J Med. ;57(4):184-189. PMC2716750, F1

Gene regulatory networks in kidney development. The nephric duct is formed from the intermediate mesoderm and extends caudally. On E10.5 in mice and E28 in humans, nephric duct forms an outgrowth, the ureteric bud (UB), which invades the mesenchyme. UB induces mesenchyme to undergo patterning into two compartments: induced (metanephrogenic) mesenchyme and stroma. Metanephrogenic and stromal mesenchymal compartments interact reciprocally with the UB to form the metanephros. Multiple gene regulatory networks have been shown to regulate UB elongation, branching and nephron formation. Robo2, Slit2, BMP4, FoxC1/C2 and AT2R act to restrict GDNF expression anteriorly and specify correct site of UB outgrowth from the nephric duct. GDNF/c-Ret/Wnt11 pathway is the major positive regulator of UB development. Angiotensinogen (AGT) and Ang II are novel stromal factors that regulate UB morphogenesis. Ang II, acting via the AT1R, inhibits Spry1 expression and thereby releaves inhibition of signaling via the GDNF/c-Ret/Wnt11 pathway. Acting via the AT2R, Ang II upregulates Pax2. This stimulates UB branching.

Candidate Homo sapiens genes, from OCR of the figure and alias matching: ROBO2, SLIT2, BMP4, FOXC2, FOXC1, C2, AR, GDNF, FOXD1, RET, AGT, SPRY1, WNT11, PAX2
